# tRNA(cytosine8) aminohydrolase
KEGG reaction R10232

Equation:
tRNA cytosine + H2O <=> tRNA uridine + Ammonia

Compounds:
- H2O (C00001, H2O)
- Ammonia (C00014, NH3)
- tRNA uridine (C00868, C9H13N2O9P(C5H8O6PR)n(C5H8O6PR)n)
- tRNA cytosine (C17325, C9H14N3O8P(C5H8O6PR)n(C5H8O6PR)n)

Substrate-product pairs:
- tRNA uridine / tRNA cytosine (RC00074)

Enzymes:
- tRNA(cytosine8) deaminase (EC 3.5.4.35)

Orthologs:
- tRNA(cytosine8) deaminase (cdat8, K16930)
